A KEGG ortholog group

Pathways:
  Peroxisome (map04146)

Functional classification:
  KEGG Orthology (KO) > Brite Hierarchies > Protein families: metabolism > Lipid biosynthesis proteins
  Enzymes > 1. Oxidoreductases > 1.3  Acting on the CH-CH group of donors > 1.3.1  With NAD+ or NADP+ as acceptor > 1.3.1.38  trans-2-enoyl-CoA reductase (NADPH)
  Lipid biosynthesis proteins > Fatty acid synthase > Component type

Name of this ortholog: peroxisomal trans-2-enoyl-CoA reductase
KEGG ortholog K07753
Symbol: PECR
EC: 1.3.1.38

Genes in model organisms:
  Homo sapiens (human): PECR
  Mus musculus (house mouse): Pecr
  Rattus norvegicus (rat): Pecr
  Danio rerio (zebrafish): pecr

Cross-references:
  GO: 0019166

References:
  Das AK et al. Molecular cloning and expression of mammalian peroxisomal trans-2-enoyl-coenzyme A reductase cDNAs. J Biol Chem 275:24333-40 (2000) doi:10.1074/jbc.M001168200
  Gloerich J et al. Peroxisomal trans-2-enoyl-CoA reductase is involved in phytol degradation. FEBS Lett 580:2092-6 (2006) doi:10.1016/j.febslet.2006.03.011
